# Methyl hesperidin
KEGG compound C17393

## Properties
- Formula: C29H36O15
- Exact mass: 624.2054
- Mol weight: 624.59

## Classification
- Lipids > PK  Polyketides > PK12 Flavonoids > PK1214 Flavanones
- Glycosides > O-glycosides > Flavonoid glycosides > Flavanones
- Risk category of Japanese OTC drugs > Third-class OTC drugs > Inorganic and organic chemicals > Methyl hesperidin

## Cross-references
- CAS: 11013-97-1
- PubChem: 96023746
- ChEBI: 81056
- LIPIDMAPS: LMPK12140387
- NIKKAJI: J4.473C
